SGD_PMID:31699995
GO-CAM causal activity model. Organism: Saccharomyces cerevisiae S288C.
Gene products: AIP5

Activities:
1. activity of AIP5 [direct assay: PMID 31699995]
   is causally upstream of or within positive regulation of actin filament bundle assembly [direct assay: PMID 31699995]
Other statements:
- AIP5 (located in cellular bud neck) [direct assay: PMID 31699995]
- AIP5 (located in cellular bud tip) [direct assay: PMID 31699995]